MNXR198846: 2-Acyl-sn-glycero-3-phosphatidate (n-C18:0) transporter via facilitated diffusion (periplasm)

Reaction: 2-octadecanoyl-sn-glycerol 3-phosphate (MNXM1370227) [side 1] = 2-octadecanoyl-sn-glycerol 3-phosphate (MNXM1370227) [side 2]
Mass and charge balanced. Transport between compartments.

The same reaction in each source database:
- BiGG 2AGPA180tipp (2-Acyl-sn-glycero-3-phosphatidate (n-C18:0) transporter via facilitated diffusion (periplasm)): 2-octadecanoyl-sn-glycerol 3-phosphate [cytosol] = 2-octadecanoyl-sn-glycerol 3-phosphate [periplasm]
